Caption: Mechanism of Tazemetostat in SMARCB1/INI‐1–deficiency. (A): SMARCB1 within the SWI/SNF complex inhibits PRC2/EZH2 function. This leads to histone H3K27 methylation inhibition and expression of cell cycle suppressor genes including p16 and decreased activity of cell cycle promoter genes (e.g., cyclin D1). (B): SMARCB1 inactivation leads to histone methylation and tumor suppressor gene downregulation, Tazemetostat (EPZ‐6438) is a selective oral inhibitor of EZH2. EZH2 inhibits the downstream pathway similar to SMARCB1.Abbreviations: PRC2, polycomb protein; SWI/SNF, SWItch/Sucrose Nonfermentable.
Paper: INI‐1 (SMARCB1)–Deficient Undifferentiated Sinonasal Carcinoma: Novel Paradigm of Molecular Testing in the Diagnosis and Management of Sinonasal Malignancies. Khvaramze Shaverdashvili, et al. Oncologist. 2020 Sep;25(9):738-744. PMC7485347, F4
Pathway figure: Tazemetostat in SMARCB1/INI‐1–deficiency
